Automatic matches of the figure's words to Homo sapiens gene names (unchecked): TF, STEAP3, GPX4, NCOA4, IREB2, ATF4, ATG5, ATG7, NOX4, ALOX15

Caption: The molecular mechanisms of ferroptosis in PO-HCM. Abbreviations: Alox15, arachidonate 15-lipoxygenase; ATF4, activating transcription factor 4; Atgs, autophagy-related proteins; DMT1, divalent metal transporter 1; FPN1, Ferroportin 1; GPX4, glutathione peroxidase 4; GLUT1/4, glucose transporter 1/4; GSH, glutathione; GS-SG, oxidized glutathione; HO-1, heme oxygenase-1; IREB2, iron responsive element binding protein 2; Keap1, kelch-like ech-associated protein 1; mTORC1, mechanistic target of rapamycin complex 1; NADPH, nicotinamide adenine dinucleotide phosphate, reduced form; NCOA4, nuclear receptor coactivator 4; NOX4, NADPH oxidase 4; Nrf2, nuclear factor erythroid 2-related factor 2; P53, tumor protein p53; P62, sequestosome 1; PPP, pentose phosphate pathway; PUFAs-OH, polyunsaturated fatty acids hydroxides; PUFAs-OOH, polyunsaturated fatty acids hydroperoxides; ROS, reactive oxygen species; SAT1, spermidine/spermine N1-acetyltransferase 1; SLC1A5, solute carrier family 1 member 5; SLC3A2, solute carrier family 3 member 2; SLC7A11, solute carrier family 7 member 11; SLC38A1 solute carrier family 38 member 1; STEAP3, six-transmembrane epithelial antigen of prostate 3; TF, transcription factor; TFR1, transferrin receptor protein 1; ZIP8/14, zinc-regulated transporter, iron-regulated transporter-like protein 8/14
Paper: Research progress on programmed cell death of cardiomyocytes in pressure-overload hypertrophic cardiomyopathy. Fei Xiao, et al. Apoptosis. 2025 Aug 14;30(9-10). PMC12474613, F4
Pathway figure: Molecular mechanisms of ferroptosis in PO-HCM
